Organism: Homo sapiens
Source: CORUM
Cell line: HEK-293 cells
Purification: coimmunoprecipitation; gst pull down
Reference: PMID 11526121

Subunits (2):
- MAGI2 (membrane associated guanylate kinase, WW and PDZ domain containing 2): Membrane-associated guanylate kinase, WW and PDZ domain-containing protein 2
- ADRB1 (adrenoceptor beta 1): Beta-1 adrenergic receptor

Complex: ADRB1-MAGI2 complex
The beta1-adrenergic receptor (beta1AR) is known to be localized to synapses and to modulate synaptic plasticity in many brain regions. In cells, the association of full-length beta1AR with MAGI-2 occurs constitutively and is enhanced by agonist stimulation of the receptor, as assessed by both co-immunoprecipitation experiments and immunofluorescence co-localization studies. Agonist-induced internalization of the beta1AR is markedly increased by co-expression with MAGI-2. MAGI-2 is a specific beta1AR binding partner that modulates beta1AR function and facilitates the physical association of the beta1AR with intracellular proteins involved in signal transduction and synaptic regulation (PMID: 11526121).
Functions: G protein-coupled receptor signaling pathway; regulation of signal transduction by receptor internalization; regulation of synaptic plasticity; adrenergic receptor signaling pathway
